Organism: Bos taurus
Source: CORUM 5.0

Subunits:
MT-ND1
MT-ND2
MT-ND3
MT-ND4L
NDUFC1

Complex: Respiratory chain complex I (incomplete gamma subunit), mitochondrial